MNXR129442: amidase

Reaction: butanamide + H(+) + hydroxylamine = Butyrylhydroxamic acid + NH4(+)
Mass and charge balanced.
EC numbers: 3.5.1.4 (amidase)

The same reaction in each source database:
- SABIO-RK 10101: Hydroxylamine + Butyramide = NH3 + Butyrylhydroxamic acid
